Curated chemical-gene interactions, Comparative Toxicogenomics Database
Organism: Danio rerio

Interactions in context:
- [tetrabromobisphenol A co-treated with the compound] affects the expression of ALDH1A2 mRNA (PMID 24596333)
- [tetrabromobisphenol A co-treated with the compound] affects the expression of BMP2B mRNA (PMID 24596333)
- [tetrabromobisphenol A co-treated with the compound] affects the expression of TBX1 mRNA (PMID 24596333)

Effects on cell and tissue processes:
- the compound inhibits the reaction [tetrabromobisphenol A results in decreased embryonic morphogenesis], in Embryo, Nonmammalian, Heart (PMID 24596333)

Compound: puerarin (MeSH C033607)
